Pathway figure: Celecoxib and GABA Cooperatively Prevent the Progression of Pancreatic Cancer In Vitro and in Xenograft Models of Stress-Free and Stress-Exposed Mice
Paper: Celecoxib and GABA Cooperatively Prevent the Progression of Pancreatic Cancer In Vitro and in Xenograft Models of Stress-Free and Stress-Exposed Mice. Hussein A. N. Al-Wadei, et al. PLoS One. 2012;7(8):e43376. PMC3420877, Figure 8
Automatic matches of the figure's words to Homo sapiens gene names (unchecked): EGF, EGFR, SRC

Caption: Xenograft growth from human pancreatic cancer cell line BxPC-3 was induced in mice by psychological stress via the interaction of β-adrenergic and COX-2 signaling pathways. Adenylyl cyclase activation downstream of the β-ARs induces the cAMP-PKA-CREB pathway, transactivates EGFR, and induces the release of EGF and AA, which in turn enhances VEGF and PGE2 production. The inhibitory neurotransmitter GABA inhibits this signaling cascade by Gαi-mediated inhibition of adenylyl cyclase activation, whereas the reduction in PGE2 formation caused by celecoxib additionally reduced adenylyl cyclase activation downstream of the Gαs-coupled PGE2 receptors. The resulting simultaneous inhibition of VEGF, CREB, MAPK, Src, and AKT pathways contributed to the significant inhibition of tumor progression.
